Xylo-Oligosaccharide Utilization by Engineered Saccharomyces cerevisiae to Produce Ethanol
Xylo-Oligosaccharide Utilization by Engineered Saccharomyces cerevisiae to Produce Ethanol. Dielle Pierotti Procópio, et al. Front Bioeng Biotechnol. 2022;10:825981. PMC8886126, F1

Schematic overview of the xylose degradation pathway associated with the central carbon metabolism in yeast. The orange box indicates the redox-cofactor-independent xylose isomerase (XI), red boxes indicate the pyridine-nucleotide-dependent xylose reductase (XR) and xylitol dehydrogenase (XDH). Purple boxes indicate the five reaction steps of the Weimberg pathway catalyzed by xylose dehydrogenase (XylB), xylonolactonase (XylC), xylonate dehydratase (XylD), 3-keto-2deoxy-xylonate dehydratase (XylX), and α-ketoglutarate semialdehyde dehydrogenase (XylA). Abbreviations: PPP—pentose phosphate pathway, TCA—tricarboxylic acid cycle, G3P—glyceraldehyde 3-phosphate, DHAP—dihydroxyacetone phosphate. Adapted from .
